Caption: As one of inflammatory mediators, S1P serves as a mediator for inflammatory osteolysis. Excessive osteoclast proliferation and destruction of bone homeostasis are the main characteristics of inflammatory osteolysis, and macrophages are found to participate in this process. Macrophages can be recruited into inflamed sites of bone marrow, and S1P acts as a promoter for the polarization of M0‐MΦs into M1‐MΦs via S1PR3 signal pathway. Besides, the release of TNF‐α, IL‐1β and IL‐6 from M1‐MΦs can interact with S1P to participate in the regulation of bone turnover. TNF‐α and IL‐1β exert direct promotional effect on osteoclast differentiation, while IL‐6 elevates RANKL expression to boost osteoclastogenesis. In addition, the polarization of M2‐MΦs can be stimulated by S1PR1 signal pathway, which exerts osteogenic effect by secreting TGF‐β
Paper: Sphingosine‐1‐phosphate (S1P) receptors: Promising drug targets for treating bone‐related diseases. Lincheng Zhang, et al. J Cell Mol Med. 2020 Apr;24(8):4389-4401. PMC7176849, F2
Pathway figure: As one of inflammatory mediators, S1P serves as a mediator for inflammatory osteolysis
